PTTG1: innate immunity interactions
Curated in InnateDB. Organism: Homo sapiens.

- LYL1 interacts with PTTG1 (physical association; PTTG1 dna). chromatin immunoprecipitation array, lymphocyte, chronic myeloid leukemia cell line, PMID 18160048
- PTTG1 interacts with CEBPD (physical association; PTTG1 dna). chromatin immunoprecipitation array, keratinocyte, breast, PMID 21072181
- PTTG1 interacts with CREB1 (physical association; PTTG1 dna). chromatin immunoprecipitation array, lymphocyte, chronic myeloid leukemia cell line, PMID 18160048